Lipe, lipase, hormone sensitive (Rattus norvegicus)

Lipid-related gene in the LIPID MAPS Proteome Database (LMP012500). Gene ID 25330. UniProt P15304.

Synonyms: HSL;
Map Location: 1q21
EC Number: 3.1.1.79;
Summary: enzyme involved in hydrolysis of stored triglycerides and fatty acids; important for regulation of energy homeostasis [RGD, Feb 2006]
Catalytic Activity: Diacylglycerol + H(2)O = monoacylglycerol + a carboxylate.
Catalytic Activity: Monoacylglycerol + H(2)O = glycerol + a carboxylate.
Catalytic Activity: Triacylglycerol + H(2)O = diacylglycerol + a carboxylate.
Enzyme Regulation: Rapidly activated by cAMP-dependent phosphorylation under the influence of catecholamines. Dephosphorylation and inactivation are controlled by insulin.
Function: In adipose tissue and heart, it primarily hydrolyzes stored triglycerides to free fatty acids, while in steroidogenic tissues, it principally converts cholesteryl esters to free cholesterol for steroid hormone production.
Pathway: Glycerolipid metabolism; triacylglycerol degradation.
Ptm: Phosphorylation by AMPK may block translocation to lipid droplets
Similarity: Belongs to the 'GDXG' lipolytic enzyme family
Subcellular Location: Cell membrane . Membrane, caveola {ECO:0000250}. Cytoplasm, cytosol . Note=Found in the high-density caveolae. Translocates to the cytoplasm from the caveolae upon insulin stimulation
Subunit: Interacts with PTRF in the adipocyte cytoplasm (By similarity). Interacts with PLIN5. {ECO:0000250, ECO:0000269 PubMed:24303154}.
KEGG pathways: AMPK signaling pathway; Insulin signaling pathway; cAMP signaling pathway
GO function: acylglycerol lipase activity (IDA); hormone-sensitive lipase activity (IEA); hydrolase activity, acting on ester bonds (IDA); rRNA primary transcript binding (ISS)
GO process: cholesterol metabolic process (IEA); female pregnancy (IEP); lipid catabolic process (ISS); response to drug (IEP); termination of RNA polymerase I transcription (ISS); transcription initiation from RNA polymerase I promoter (ISS); triglyceride catabolic process (IDA)
GO component: caveola (ISS); cytoplasm (ISS); cytosol (TAS); extracellular space (IDA); lipid particle (ISS); mitochondrion (ISS); nucleus (ISS)
Domains: Alpha/Beta hydrolase fold; Alpha/beta hydrolase fold-3; Hormone-sensitive lipase, N-terminal; Lipase, GDXG, active site